Enzyme class EC 2.8.5.-: Transferases > Transferring sulfur-containing groups > Thiosulfotransferases

Members:

- EC 2.8.5.1: S-sulfo-L-cysteine synthase (3-phospho-L-serine-dependent). O-phospho-L-serine + thiosulfate = S-sulfo-L-cysteine + phosphate
- EC 2.8.5.2: L-cysteine S-thiosulfotransferase. (1) L-cysteinyl-[SoxY protein] + thiosulfate + 2 Fe(III)-[cytochrome c] = S-sulfosulfanyl-L-cysteinyl-[SoxY protein] + 2 Fe(II)-[cytochrome c] + 2 H(+). (2) S-sulfanyl-L-cysteinyl-[SoxY protein] + thiosulfate + 2 Fe(III)-[cytochrome c] = S-(2-sulfodisulfanyl)-L-cysteinyl-[SoxY protein] + 2 Fe(II)-[cytochrome c] + 2 H(+)
